Organism: Mus musculus

Receptors in cell-cell communication lists:
1. Havcr2 (Hepatitis A virus cellular receptor 2 homolog): listed by OmniPath ligrecextra; PMID 16286920, 23967307, 27192565, 18617884, 22437870

Ligand: G3X9T7